PCDHA4
Organism: Homo sapiens

Complexes listed under this subunit:
Pcdhga1-Pcdha4 complex: PCDHA4, PCDHGA1 [Compleat; PMID 15347688]